Distribution of the targets of Shenzhu Capsule on the compressed TNF signaling pathway
Systems pharmacology reveals the unique mechanism features of Shenzhu Capsule for treatment of ulcerative colitis in comparison with synthetic drugs. Wuwen Feng, et al. Sci Rep. 2018;8:16160. PMC6212405, Figure 7

Distribution of the targets of Shenzhu Capsule on the compressed TNF signaling pathway. The red nodes are potential targets of SZC, and the light blue nodes are relevant targets in the pathway. The compressed signaling pathway was obtained from KEGG.

Automatic matches of the figure's words to Homo sapiens gene names (unchecked): CASP3, ITCH, BED, LIF, TEF, FOS, CA1, MLKL, TRAF2, IDE, DAP, 100187907
